Regulator: KANSL3 (KAT8 regulatory NSL complex subunit 3)
Species: Homo sapiens
Database: CollecTRI2
Regulator class: candidate transcription cofactor
Content: signed links from curated resources and from text mining of abstracts (ExTRI2); counts in brackets are statements of an increase or a decrease

Targets with no sign in the literature, given a positive sign by the database's default rules (2):
- CDC6 (cell division cycle 6): ExTRI2; PMID 35409160
- YY1 (YY1 transcription factor): ExTRI2; PMID 35409160
